MNXR166858: homomethionine N-monooxygenase

Reaction: 2 reduced [NADPH--hemoprotein reductase] (MNXM1090405) + L-hexahomomethionine (MNXM730716) + 2 O2 (MNXM735438) = 2 oxidized [NADPH--hemoprotein reductase] (MNXM1090406) + CO2 (MNXM13) + (E)-9-(methylsulfanyl)nonanal oxime (MNXM3523) + 3 H2O (WATER)
Not balanced or not checked.
Compounds:
- reduced [NADPH--hemoprotein reductase] (MNXM1090405; rheaG:11964)
- L-hexahomomethionine (MNXM730716; chebi:134636), C11H23NO2S, charge 0, SMILES CSCCCCCCCC[C@H]([NH3+])C(=O)[O-]
- O2 (MNXM735438; chebi:15379), O2, charge 0, SMILES O=O
- oxidized [NADPH--hemoprotein reductase] (MNXM1090406; rheaG:11965)
- CO2 (MNXM13; chebi:16526), CO2, charge 0, SMILES O=C=O
- (E)-9-(methylsulfanyl)nonanal oxime (MNXM3523; chebi:134685), C10H21NOS, charge 0, SMILES CSCCCCCCCC/C=N/O
- H2O (WATER; mnx:WATER), H2O, charge 0, SMILES [H]O[H]
EC numbers: 1.14.14.42 (homomethionine N-monooxygenase)

The same reaction in each source database:
- Rhea 33295: L-hexahomomethionine + 2 reduced [NADPH--hemoprotein reductase] + 2 O2 = (E)-9-(methylsulfanyl)nonanal oxime + 2 oxidized [NADPH--hemoprotein reductase] + CO2 + 3 H2O + 2 H(+)
